Regulon: TEC1 regulon
Species: Candida glabrata CBS138
Database: YEASTRACT+
Systematic name: CAGL0M01716g
Targets: 1082 genes: 0 with DNA binding evidence, 1082 with expression evidence, 0 with both
Sign: positive means that the factor raises the gene's expression

RT-PCR - wt vs TF mutant (indirect evidence; PMID 34285314). Strain KUE100. Condition: SDB, pH 5.6, 30.C, 30 rpm, 24h. Genes positively regulated (2):
AWP13, PWP5

RT-PCR - wt vs TF mutant (indirect evidence; PMID 34285314). Strain KUE100. Condition: SDB, pH 5.6, 30.C, 30 rpm, 48h. Genes positively regulated (2):
AWP13, PWP5

RNA-seq - wt vs TF mutant (indirect evidence; PMID 34285314). Strain KUE100. Condition: SDB, pH 5.6, 30.C, 30 rpm, 24h. Genes positively regulated (487):
ACO1, AED1, AED2, AUS1, AUT4, AWP13, BMT1, BMT2, BMT4, BMT7, CAD1, CAGL0A00132g, CAGL0A00154g, CAGL0A00341g, CAGL0A00781g, PEP1, CAGL0A02002g, CAGL0A02145g, CAGL0A03212g, CAGL0A03355r, CAGL0A04103g, CAGL0A04675g, CAGL0B00116g, CAGL0B00440g, CAGL0B00792g,
CAGL0B00946g, CAGL0B01100g, CAGL0B01875g, CAGL0B01925g, CAGL0B02079g, CAGL0B02101g, CAGL0B02387g, CAGL0B02651g, CAGL0B02860g, CAGL0B02981g, CAGL0B03014g, CAGL0B03311g, CAGL0B03520r, CAGL0B03531g, CAGL0B03817g, CAGL0B04433g, CAGL0B04675g, CAGL0B04895g, IDP2, CAGL0B05126g, CAGL0C00319g, CAGL0C00671g, CCC1, CAGL0C01771g, CAGL0C01793g,
CAGL0C02541g, CAGL0C02739g, CAGL0C02827g, CAGL0C02893g, CAGL0C02959g, CAGL0C03113g, CAGL0C03432r, HHF1, CAGL0C04191g, CAGL0C04719g, CAGL0C04785g, CAGL0C05027g, CAGL0C05269g, CAGL0D00660g, CAGL0D00902g, CAGL0D01100g, CAGL0D01232g, CAGL0D01254g, CAGL0D01276g, CAGL0D01672g, CAGL0D01837g, CAGL0D02244g, CAGL0D02794g, CAGL0D03938g, CAGL0D04180g,
CAGL0D04422g, CAGL0D04686g, CAGL0D05280g, CAGL0D06380g, CAGL0D06512g, CAGL0D06600g, CAGL0D06710g, CAGL0E00649g, ADA3, CAGL0E00759g, CAGL0E00803g, CAGL0E01089g, CAGL0E02057g, CAGL0E02079g, CAGL0E02255g, CAGL0E02607g, CAGL0E03366g, CAGL0E03498g, ISA1, CAGL0E03740g, CAGL0E03850g, CAGL0E04548g, CAGL0E04642g, CAGL0E04774g, CAGL0E04884g,
CAGL0E05148g, CAGL0E05192g, CAGL0E05214g, CAGL0E05566g, CAGL0E05610g, CAGL0E05984g, CAGL0E06072g, CAGL0E06094g, CAGL0E06116g, FET4, CAGL0F00869g, CAGL0F00891g, CAGL0F01815g, CAGL0F01859g, CAGL0F02101g, CAGL0F03003g, CAGL0F03091g, CAGL0F03113g, CAGL0F03267g, CAGL0F03641g, CAGL0F03707g, CAGL0F04125g, CAGL0F04521g, CAGL0F04631g, CAGL0F04697g,
CAGL0F04785g, CAGL0F04807g, CAGL0F04851g, CAGL0F05599g, CAGL0F05709g, CAGL0F06545g, CAGL0F07513g, CAGL0F07953g, CAGL0F08195g, CAGL0F08217g, CAGL0F08327g, CAGL0F09009g, CAGL0F09075g, CAGL0G00105g, CAGL0G00874r, CAGL0G01122g, CAGL0G01716g, CAGL0G01738g, CAGL0G01892g, CAGL0G02563g, CAGL0G03245g, CAGL0G03773g, CAGL0G03905g, CAGL0G04081g, CAGL0G04125g,
CAGL0G04147g, CAGL0G04279g, CAGL0G04763g, CAGL0G04785g, CAGL0G05269g, IPT1, CAGL0G05357g, CAGL0G05544g, CAGL0G05566g, CAGL0G05632g, CAGL0G05962g, CAGL0G05984g, CAGL0G06006g, CAGL0G06072g, CAGL0G06380g, GRX4, CAGL0G08602g, CAGL0G09020g, CAGL0G09603g, CAGL0H00330g, CAGL0H00528g, CAGL0H01606g, CAGL0H01947g, CAGL0H02101g, CAGL0H02585g,
CAGL0H03113g, YCP4, CIT1, CAGL0H04037g, CAGL0H04543g, CAGL0H04961g, CAGL0H05181g, CAGL0H05533g, CAGL0H05841g, CAGL0H06468r, CAGL0H06545g, CAGL0H06611g, CAGL0H06622g, PCK1, CAGL0H06809g, CAGL0H07337g, CAGL0H08541g, CAGL0H08778g, CAGL0H08844g, CAGL0H09504g, TIR5, TIR4, CAGL0H09812g, CAGL0H09922g, CAGL0H09966g,
CAGL0H10010g, CAGL0H10120g, CAGL0H10164g, CAGL0I00550g, CAGL0I00902g, CAGL0I02046g, CAGL0I02420g, CAGL0I03740g, CAGL0I04048g, CAGL0I04510g, CAGL0I05082g, CAGL0I05874g, CAGL0I06424g, MDM34, CAGL0I07051g, CAGL0I07183g, CAGL0I07249g, CAGL0I07381g, CAGL0I07865g, CAGL0I08503g, CAGL0I09152g, CAGL0I09328g, CAGL0I09394g, CAGL0I09966g, CAGL0I10125g,
CAGL0I10494g, CAGL0I10516g, CAGL0I10582g, CAGL0J00187g, CAGL0J00209g, CAGL0J00803g, CAGL0J01001g, CAGL0J02464g, CAGL0J02530g, ERG28, CAGL0J02904g, CAGL0J03696g, CAGL0J03806g, CAGL0J04004g, FUS3, CAGL0J04884g, CAGL0J04906g, CAGL0J05082g, CAGL0J05302g, CAGL0J05390g, CAGL0J05852g, CAGL0J06050g, CAGL0J06270g, CAGL0J06380g, CAGL0J06820g,
CAGL0J07018g, CAGL0J07172g, CAGL0J07304g, CAGL0J08316g, CAGL0J08591g, CAGL0J08613g, CAGL0J08976g, CAGL0J09262g, CAGL0J09306g, CAGL0J09592g, CAGL0J09922g, CAGL0J11242g, CAGL0J11462g, CAGL0J11550g, CAGL0J11792g, CAGL0J11847r, CAGL0K00231g, CAGL0K00308r, CAGL0K01155g, GPR1, CAGL0K01881g, CAGL0K02387g, CAGL0K02519g, CAGL0K03003g, CAGL0K03289g,
CAGL0K03421g, CAGL0K03459g, RME1, CAGL0K04301g, CAGL0K04367g, CAGL0K04697g, CAGL0K04719g, CAGL0K04873g, CAGL0K05247g, CAGL0K05390g, CAGL0K06105g, CAGL0K06237g, CAGL0K06380g, CAGL0K07007g, CAGL0K07095g, CAGL0K07183g, CAGL0K07271g, CAGL0K07293g, CAGL0K07337g, CAGL0K07458g, CAGL0K07678g, CAGL0K07964g, CAGL0K08030g, CAGL0K08228g, HAP4,
CAGL0K08734g, CAGL0K09922g, CAGL0K09988g, CAGL0K10164g, CAGL0K10428g, CAGL0K10879g, CAGL0K11275g, CAGL0K11572g, CAGL0K12078g, CAGL0K12100g, CAGL0K12254g, CAGL0K12958g, CAGL0L00473g, BCR1, CAGL0L00649g, EFG2, CAGL0L02321g, CAGL0L02431g, CAGL0L02453g, CAGL0L02519g, CAGL0L02717g, CAGL0L03377g, CAGL0L03828g, CAGL0L03916g, CAGL0L03938g,
MLS1, CAGL0L04378g, CAGL0L04466g, CAGL0L05258g, CAGL0L05720g, CAGL0L05786g, CAGL0L05962g, CAGL0L05984g, ATG1, CAGL0L06072g, CAGL0L06182g, CAGL0L06248g, CAGL0L06512g, CAGL0L06864g, CAGL0L06930g, CAGL0L07128g, CAGL0L07788g, CAGL0L08044r, CAGL0L08448g, CAGL0L08481g, CAGL0L08492g, CAGL0L08712g, CAGL0L08954g, CAGL0L09086g, HAA1,
CAGL0L10582g, CAGL0L10890g, CAGL0L11440g, CAGL0L11616g, CAGL0L12012g, CAGL0L12144g, CAGL0L12254g, CAGL0L12342g, CAGL0L12914g, CAGL0L13046g, CAGL0M00792g, CAGL0M01166g, CAGL0M01474g, CAGL0M01672g, CAGL0M01694g, CAGL0M01848g, CAGL0M01870g, CAGL0M01914g, CAGL0M01936g, CAGL0M01958g, CAGL0M01980g, CAGL0M02013g, CAGL0M02035g, CAGL0M02167g, CAGL0M02915g,
CAGL0M03025g, CAGL0M03135g, CAGL0M03465g, CAGL0M04411g, CAGL0M04499g, CAGL0M04675g, CAGL0M04763g, CAGL0M05467g, CAGL0M06589g, CAGL0M06611g, CAGL0M06633g, CAGL0M06721g, CAGL0M06985g, CAGL0M07007g, CAGL0M07205g, CAGL0M07315g, EFG1, CAGL0M07744g, CAGL0M08250g, CAGL0M08536g, CAGL0M08552g, CAGL0M08844g, CAGL0M09020g, CAGL0M09537g, CAGL0M09713g,
CAGL0M10235g, CAGL0M10307g, CAGL0M10417g, NTH1, CAGL0M10571g, CAGL0M11660g, CAGL0M11902g, CAGL0M11990g, CAGL0M12474g, CAGL0M12551g, CAGL0M12793g, CAGL0M12881g, CAGL0M13266g, CAGL0M13651g, CAGL0M13937g, CBF3D, CNA1, CTA1, CWP1.2, CYN1, DUG3, DUR3, ECM4, EPA10, EPA9,
FUR1, GAL11B, GAS4, GCN4, GDH2, GIN3, GLT1, GND1, GPD2, GSH1, HAC1, HAP5, HSP12, HSP31, HXT3, HXT5, LIG4, LSP1, LSU, MET1, MET15, MET28, MIG1, MT-IIB, MUP1,
NAS6, NUD1, OAZ1, PDH1, PEX21B, PEX24, PEX5B, PHM1, PHO8, PHO84, PLB1, PUP1, PWP5, QDR2, RDN18-1, RDN5-1, SCM4, SNF2, SNF3, SOD1, SPO72, SSA3, SSU, SUE1, SUR2,
TAL1, THI7, TIR3, TNR2, TOS8, TPO1_2, TPO3, TSA1, YAP6, YHB1, YPS4, ZWF1

RNA-seq - wt vs TF mutant (indirect evidence; PMID 34285314). Strain KUE100. Condition: SDB, pH 5.6, 30.C, 30 rpm, 24h. Genes negatively regulated (595):
ADH6, ADK1, ADO1, AHP1, ALD5, AP5, AQR1, ARG1, ARO8, AWP2, BAT2, CAGL0A00231g, CAGL0A00363g, CAGL0A00561g, CAGL0A00627g, CAGL0A01155g, CAGL0A01606g, CAGL0A01716g, OCH1, CAGL0A01760g, CAGL0A01980g, CAGL0A02090g, CAGL0A02112g, TRR1, CAGL0A02552g,
CAGL0A02596g, CAGL0A02860g, CAGL0A03190g, SMF3, CAGL0A03630g, CAGL0A03784g, CAGL0A03828g, CAGL0A04169g, CAGL0A04301g, CAGL0A04323g, CAGL0A04345g, SKT5, CAGL0B00286g, CAGL0B00308g, CAGL0B00638g, CAGL0B00924g, CAGL0B01188g, CAGL0B01903g, CAGL0B02343g, CAGL0B02497g, CAGL0B02541g, CAGL0B02585g, CAGL0B02717g, CAGL0B03091g, CAGL0B03201g,
CAGL0B03355g, CAGL0B03509g, CAGL0B03553g, CAGL0B03641g, CAGL0B03707g, CAGL0B03883g, GPI14, CAGL0B04059g, CAGL0B04873g, CAGL0C00341g, CAGL0C00473g, CAGL0C00495g, CAGL0C02101g, CAGL0C02387g, CAGL0C02431g, CAGL0C02475g, MDM10, CAGL0C02717g, CAGL0C02761g, CAGL0C02849g, CAGL0C03135g, CAGL0C03201g, CAGL0C04389g, CAGL0C04411g, CAGL0C04433g,
CAGL0C04851g, CAGL0C04873g, CAGL0C04895g, CAGL0C04917g, CAGL0C04933g, CAGL0C05203g, CAGL0C05313g, CAGL0C05555g, CAGL0C05577g, CAGL0C05599g, CAGL0D00528g, CAGL0D00924g, CAGL0D01012g, CAGL0D01320g, CAGL0D01430g, CAGL0D01606g, CAGL0D01716g, CAGL0D01826g, CAGL0D02640g, CAGL0D02662g, CAGL0D02684g, CAGL0D03036g, CAGL0D03278g, CAGL0D03542g, CAGL0D03652g,
CAGL0D03784g, CAGL0D04070g, CAGL0D04136g, CAGL0D04444g, CAGL0D04642g, CAGL0D04730g, CAGL0D04796g, RIB5, CAGL0D05786g, STT4, CAGL0E00105g, CAGL0E00116g, CAGL0E01309g, CAGL0E01353g, CAGL0E01529g, CAGL0E02145g, CAGL0E02233g, HTZ1, CAGL0E02409g, CAGL0E02519g, CAGL0E02827g, CAGL0E02871g, CAGL0E03267g, CAGL0E03608g, CAGL0E03872g,
CAGL0E04114g, CAGL0E04136g, CAGL0E04180g, CAGL0E04224g, CAGL0E04400g, CAGL0E04576g, CAGL0E05104g, CAGL0E05258g, KRE5, CAGL0E05698g, CAGL0E05896g, ALG5, CAGL0E06138g, CAGL0E06446g, CAGL0E06468g, CAGL0F00105g, CAGL0F00209g, CAGL0F00253g, CAGL0F00341g, CAGL0F00429g, CAGL0F00671g, CAGL0F01529g, CAGL0F01727g, SHM2, CAGL0F01881g,
CAGL0F01969g, CAGL0F02079g, CAGL0F02805g, CAGL0F02871g, CAGL0F03201g, CAGL0F03839g, CAGL0F04235g, CAGL0F04301g, CAGL0F04323g, CAGL0F05137g, CAGL0F05225g, CAGL0F05467g, CAGL0F05731g, CAGL0F06149g, FET3, CAGL0F06897g, CAGL0F06919g, CAGL0F06963g, CAGL0F06985g, CAGL0F07469g, CAGL0F07491g, CAGL0F07535g, CAGL0F07733g, CAGL0F08503g, CAGL0F08525g,
CAGL0F08591g, CAGL0F08701g, CAGL0F08833g, CAGL0F08965g, CAGL0G00220g, ERG26, CAGL0G00946g, CAGL0G01452g, CAGL0G01760g, CAGL0G01925g, CAGL0G02123g, CAGL0G02387g, PDC5, CAGL0G03201g, CAGL0G03333g, SHO1, CAGL0G03685g, CAGL0G03729g, CAGL0G03751g, CAGL0G04389g, CAGL0G04433g, SET4, CAGL0G04917g, CAGL0G04939g, CAGL0G05247g,
CAGL0G05489g, CAGL0G06336g, CAGL0G06424g, CAGL0G06666g, CAGL0G06754g, CAGL0G06798g, CAGL0G06864g, CAGL0G07249g, CAGL0G07755g, CAGL0G07881g, CAGL0G08085g, CAGL0G08668g, CAGL0G08866g, CAGL0G08954g, CAGL0G09537g, CAGL0G09801g, CAGL0G09889g, CAGL0G09911g, CAGL0G09955g, CAGL0G10087g, CAGL0H00550g, CAGL0H00572g, CAGL0H00594g, CAGL0H00803g, CAGL0H00891g,
CAGL0H00913g, CAGL0H01023g, CAGL0H01067g, CAGL0H01111g, CAGL0H01144g, GCN2, CAGL0H01551g, CAGL0H01573g, CAGL0H02255g, CAGL0H02805g, CAGL0H03025g, CAGL0H03289g, CAGL0H03355g, CAGL0H03399g, CAGL0H03641g, CAGL0H04147g, CAGL0H04301g, CAGL0H04895g, CAGL0H05027g, CAGL0H05071g, CAGL0H06523g, CAGL0H06699g, CAGL0H06963g, CAGL0H07293g, CAGL0H07535g,
CAGL0H07887g, CAGL0H08085g, CAGL0H08459g, CAGL0H08602g, CAGL0H08712g, CAGL0H09042g, CAGL0H09438g, CAGL0H10274g, CAGL0I00286g, CAGL0I00330g, CAGL0I00418g, CAGL0I00462g, CAGL0I00484g, CAGL0I00616g, CAGL0I00682g, CAGL0I01188g, CAGL0I01210g, CAGL0I01232g, CAGL0I01276g, CAGL0I01474g, CAGL0I02090g, CAGL0I02288g, CAGL0I02464g, CAGL0I02530g, CAGL0I02574g,
CAGL0I02684g, CAGL0I02706g, CAGL0I02860g, CAGL0I02882g, CAGL0I02904g, CAGL0I03256g, CAGL0I03410g, CAGL0I03432g, CAGL0I03542g, CAGL0I03850g, SLC1, CAGL0I04136g, CAGL0I04224g, CAGL0I04268g, CAGL0I04334g, CAGL0I04444g, CAGL0I04796g, CAGL0I04818g, CAGL0I05104g, CAGL0I05544g, CAGL0I05764g, CAGL0I05940g, FTR1, CAGL0I07073g, CAGL0I07117g,
CAGL0I07315g, CAGL0I07491g, CAGL0I08569g, CAGL0I08723g, CAGL0I08811g, CAGL0I08833g, CAGL0I08855g, CAGL0I08987g, CAGL0I09108g, CAGL0I09460g, CAGL0I09504g, CAGL0I09548g, CAGL0I09636g, CAGL0I09746g, CAGL0I09812g, CAGL0I09856g, CAGL0I09900g, CAGL0I10010g, CAGL0I10626g, CAGL0I10901g, CAGL0J00116g, CAGL0J00561g, CAGL0J00913g, CAGL0J01067g, ADH2,
CAGL0J02244g, CAGL0J02860g, CAGL0J02970g, CAGL0J03014g, CAGL0J03300g, CAGL0J03564g, CAGL0J03938g, CAGL0J04400g, CAGL0J04554g, CAGL0J04708g, CAGL0J05104g, CAGL0J05742g, MEP2, CAGL0J06226g, CAGL0J06402g, CAGL0J06688g, CAGL0J06952g, CAGL0J06974g, CAGL0J07062g, CAGL0J07084g, CAGL0J07128g, CAGL0J07348g, MED16, CAGL0J08250g, CAGL0J08272g,
CAGL0J08547g, CAGL0J08712g, CAGL0J08888g, CAGL0J09152g, CAGL0J09328g, CAGL0J09790g, CAGL0J09834g, CAGL0J09878g, CAGL0J10054g, CAGL0J10208g, CAGL0J10978g, CAGL0J11418g, CAGL0J11638g, CAGL0K00605g, SER2, CAGL0K00913g, CAGL0K01265g, CAGL0K01771g, CAGL0K01793g, CAGL0K02035g, CAGL0K02959g, CAGL0K03245g, CAGL0K03333g, CAGL0K03531g, CAGL0K04015g,
CAGL0K04103g, CAGL0K04521g, CAGL0K05027g, CAGL0K05115g, ATH1, CAGL0K05203g, CAGL0K05445g, CAGL0K05511g, CAGL0K05577g, CAGL0K05665g, CAGL0K05709g, CAGL0K06633g, PYC2, CAGL0K06941g, CAGL0K07111g, CAGL0K07788g, CAGL0K08426g, CAGL0K08492g, CAGL0K08822g, CAGL0K08866g, CAGL0K09064g, CAGL0K09130g, CAGL0K09372g, CAGL0K09438g, CAGL0K09812g,
CAGL0K10142g, CAGL0K10296g, CAGL0K10978g, CAGL0K11506g, CAGL0K12232g, CAGL0K12298g, CAGL0K12408g, CAGL0K12716g, CAGL0K13013g, CAGL0L00539g, CAGL0L00561g, CAGL0L00847g, CAGL0L00869g, CAGL0L01199g, CAGL0L01397g, CAGL0L01551g, CAGL0L01749g, CAGL0L01793g, CAGL0L02079g, CAGL0L02255g, VPS1, CAGL0L02409g, CAGL0L02541g, CAGL0L03157g, CAGL0L03201g,
CAGL0L03223g, CAGL0L03245g, CAGL0L03652g, CAGL0L04136g, CAGL0L04444g, CAGL0L04620g, CAGL0L04642g, CAGL0L04708g, CAGL0L04884g, CAGL0L05412g, CAGL0L05676g, CAGL0L05918g, CAGL0L06776g, THI3, CAGL0L07172g, CAGL0L07282g, CAGL0L07370g, CAGL0L07392g, CAGL0L07480g, CAGL0L07953g, CAGL0L08068g, CAGL0L08316g, CAGL0L08602g, CAGL0L09042g, CAGL0L09108g,
CAGL0L09471g, CAGL0L09537g, CAGL0L09581g, CAGL0L09735g, CAGL0L10538g, CAGL0L10780g, CAGL0L11066g, CAGL0L11088g, CAGL0L11264g, CAGL0L11990g, CAGL0L12034g, CAGL0L12232g, ERG10, CAGL0L12606g, CAGL0L12760g, CAGL0L12826g, CAGL0L13431g, HIR3, CAGL0M00418g, CAGL0M00440g, CAGL0M00572g, CAGL0M00682g, CAGL0M00990g, CAGL0M01408g, SPT3,
CAGL0M01562g, SPT7, CAGL0M02079g, CAGL0M02189g, RAD53, CAGL0M02783g, CAGL0M02893g, CAGL0M03729g, CAGL0M03773g, CAGL0M04235g, CAGL0M04257g, CAGL0M04367g, CAGL0M05489g, CAGL0M05599g, CAGL0M05687g, CAGL0M05797g, CAGL0M06017g, CAGL0M06193g, CAGL0M06237g, HHT2, HHF2, SOL2, PDR12, CAGL0M07447g, CAGL0M07898g,
CAGL0M07942g, CAGL0M08074g, CAGL0M08448g, CAGL0M08624g, CAGL0M08756g, CAGL0M09086g, CAGL0M09185g, CAGL0M09207g, CAGL0M10021g, CAGL0M10615g, CAGL0M10725g, CAGL0M10769g, CAGL0M11242g, CAGL0M11572g, CAGL0M11616g, CAGL0M11946g, CAGL0M12188g, CAGL0M12254g, CAGL0M12386g, CAGL0M12749g, CAGL0M12837g, CAGL0M13013g, CAGL0M13123g, CAGL0M13497g, CAGL0M13607g,
CDC21, CIR1, CSE4, CWP1.1, DAP1, DUR1,2, DUR31, EPA1, EPA2, ERG2, ERG8, FEN1, FMP29, GAS5, GET3, GRE2(B), HEM15, HIS1, HIS4, HOM6, HSC82, HXT1, HXT4, IFA38, INO1,
INO2, IPP1, IRC5, KAR3, LEU2, LYS12, LYS9, MCX1, MDE1, MEC3, MED1, MET6, MET7, MFalpha, MP65, MTD1, OYE2, PDX3, PEX8, PHM8, PHO4, PHO88, PIR4, PIR5, PRO1,
RFA1, RTG1, RTG2, SDT1, SEC14, SEC28, SEC53, SHE9, SKN7, SSA1, STV1, SUN4, SWI6, TIR1, TRP2, TUB2, UTR2, VIG9, VIK1, YEY2
